# PLCB3, phospholipase C, beta 3 (phosphatidylinositol-specific) (Macaca mulatta)

Lipid-related gene in the LIPID MAPS Proteome Database (LMP014607). Gene ID 717764.

Alternate names: phospholipase C, beta 3 (phosphatidylinositol-specific);
Map Location: chromosome:14